Relations of Homo sapiens TMEM254 in Comparative Toxicogenomics Database, through Pathway Commons
This database curates links between chemicals and genes. Its gene-to-gene pairs are inferred by rule, often only because both genes are linked to the same chemical, so the cited papers may not show a direct effect.

TMEM254 has its expression controlled by INS [PMID 28628672]; NOG [PMID 27188386].
TMEM254 is affected by (+)-catechin [PMID 24763279]; 3-isobutyl-1-methyl-7H-xanthine [PMID 28628672]; Lactic Acid [PMID 30851411]; benzo[a]pyrene [PMID 27901495]; bisphenol F [PMID 28628672]; bortezomib [PMID 20977926]; butanal [PMID 26079696]; copper(II) sulfate [PMID 19549813]; cyclosporin A [PMID 20106945, 25562108]; dexamethasone [PMID 28628672]; dorsomorphin [PMID 27188386]; indometacin [PMID 28628672]; isotretinoin [PMID 20436886]; methylmercury chloride [PMID 28001369]; nickel atom [PMID 23195993, 24768652]; pentanal [PMID 26079696]; sunitinib [PMID 31533062]; temozolomide [PMID 31758290]; tunicamycin [PMID 29453283]; urethane [PMID 28818685]; valproic acid [PMID 17292431, 17963808, 19101580, 21427059, 24935251, 25192806 and 5 more].